Pathway figure: Portions of the pathway utilized in Beta-branching are highlighted with color in this depiction of the bryostatin biosynthetic pathway
Paper: Polyketide β-Branching in Bryostatin Biosynthesis: Identification of Surrogate Acetyl-ACP Donors for BryR, an HMG-ACP Synthase. Tonia J. Buchholz, et al. Chem Biol. ;17(10):1092-1100. PMC2990979, Figure 1
Automatic matches of the figure's words to Homo sapiens gene names (unchecked): UNK, C7, ACY1

Caption: Portions of the pathway utilized in β-branching are highlighted with color in this depiction of the bryostatin biosynthetic pathway. BryC, BryX and BryD are not shown []. Though the complete structure of the PKC modulator, bryostatin 1 is shown here, the full suite of bryostatin molecules contains acyl chain variability at both C7 and C20. ACP, acyl carrier protein; AT, acyltransferase; DH, dehydratase; FkbH, homolog to FkbH []; HMGS, HMG-CoA synthase homolog; KR, ketoreductase; KS, ketosynthase; KSDC, decarboxylative ketosynthase; MT, methyltransferase; Unk, domain with unknown function. Refer to for more information.
